A biochemical reaction

## Equation
Spirilloxanthin + 2 Oxygen + 4 Reduced ferredoxin + 4 H+ <=> 2-Ketospirilloxanthin + 3 H2O + 4 Oxidized ferredoxin

## Compounds
* H2O (C00001, H2O)
* Oxygen (C00007, O2)
* H+ (C00080, H)
* Reduced ferredoxin (C00138)
* Oxidized ferredoxin (C00139)
* Spirilloxanthin (C15881, C42H60O2)
* 2-Ketospirilloxanthin (C15884, C42H58O3)

## Substrate-product pairs
* Spirilloxanthin / 2-Ketospirilloxanthin (RC02084)

## Pathways
* Carotenoid biosynthesis (map00906)
* Metabolic pathways (map01100)
* Biosynthesis of secondary metabolites (map01110)

The reaction described above: spirilloxanthin,reduced-ferredoxin:oxygen oxidoreductase (spirilloxanthin-2-one-forming)
KEGG reaction R07525

## Enzymes
* spheroidene monooxygenase (EC 1.14.15.9)

## Orthologs
* spheroidene monooxygenase (crtA, K09847)

## Cross-references
* RHEA: 33042
